MNXR145150: Glucuronate 1-phosphate phosphatase

Reaction: 1-phospho-alpha-D-glucuronate + H2O = D-glucuronate + phosphate
Mass and charge balanced.
Compounds:
- 1-phospho-alpha-D-glucuronate (MNXM1103867; chebi:57897), C6H8O10P, charge -3, SMILES O=C([O-])[C@H]1O[C@H](OP(=O)([O-])[O-])[C@H](O)[C@@H](O)[C@@H]1O
- H2O (WATER; mnx:WATER), H2O, charge 0, SMILES [H]O[H]
- D-glucuronate (MNXM1105765; chebi:58720), C6H9O7, charge -1, SMILES O=C([O-])[C@H]1OC(O)[C@H](O)[C@@H](O)[C@@H]1O
- phosphate (MNXM9; chebi:43474), HO4P, charge -2, SMILES [H]OP(=O)([O-])[O-]

The same reaction in each source database:
- BiGG GUR1PP (Glucuronate 1-phosphate phosphatase): D-Glucuronate + Phosphate = H2O H2O + D-Glucuronate 1-phosphate
- BiGG GUR1PPpp (Glucuronate 1-phosphate phosphatase (periplasm)): D-Glucuronate + Phosphate = D-Glucuronate 1-phosphate + H2O H2O
- ModelSEED rxn08684 (Glucuronate 1-phosphate phosphatase (periplasm); GUR1PPpp; Glucuronate 1-phosphate phosphatase): H2O + D-Glucuronate 1-phosphate = Phosphate + H+ + Glucuronate
- VMH GUR1PP: Water + D-Glucuronate 1-phosphate => hydrogenphosphate + D-glucuronate
